Cd1d2 (MGI:MGI:107675)
Organism: Mus musculus
Type: Gene Ontology causal activity model

Annotated activities:
- Cd1d2 acts causally upstream of or within positive regulation of interleukin-2 production [PMID 10201995]
- Cd1d2 acts causally upstream of or within positive regulation of NK T cell activation [PMID 10201995]
- Cd1d2 acts causally upstream of or within positive regulation of T cell mediated cytotoxicity [PMID 10201995]
- Cd1d2 acts causally upstream of or within positive regulation of interleukin-4 production [PMID 10201995]
Other statements:
- Cd1d2 (located in external side of plasma membrane) [PMID 10201995]